Organism: Delftia acidovorans (strain DSM 14801 / SPH-1)

Sub-pathway: (R)-pantoate from 3-methyl-2-oxobutanoate
Step 1 of 2: 3-methyl-2-oxobutanoate hydroxymethyltransferase, gene panB (Daci_1822), UniProt A9BV02, EC 2.1.2.11
  (6R)-5,10-methylene-5,6,7,8-tetrahydrofolate + 3-methyl-2-oxobutanoate + H2O = 2-dehydropantoate + (6S)-5,6,7,8-tetrahydrofolate [RHEA:11824]
  Cofactors: Mg(2+)
  Location: Cytoplasm
  Function: Catalyzes the reversible reaction in which hydroxymethyl group from 5,10-methylenetetrahydrofolate is transferred onto alpha-ketoisovalerate to form ketopantoate.
  Evidence for the pathway: by sequence model

Sub-pathway: beta-alanine from L-aspartate
Step 1 of 1: Aspartate 1-decarboxylase, gene panD (Daci_1835), UniProt A9BV13, EC 4.1.1.11
  L-aspartate + H(+) = beta-alanine + CO2 [RHEA:19497]
  Cofactors: pyruvate
  Location: Cytoplasm
  Function: Catalyzes the pyruvoyl-dependent decarboxylation of aspartate to produce beta-alanine.
  Evidence for the pathway: by sequence model

Sub-pathway: (R)-pantothenate from (R)-pantoate and beta-alanine
Step 1 of 1: Pantothenate synthetase, gene panC (Daci_1821), UniProt A9BV01, EC 6.3.2.1
  (R)-pantoate + beta-alanine + ATP = (R)-pantothenate + AMP + diphosphate + H(+) [RHEA:10912]
  Location: Cytoplasm
  Evidence for the pathway: by sequence model

Pathway: (R)-pantothenate biosynthesis (cofactor biosynthesis) in Delftia acidovorans (strain DSM 14801 / SPH-1).
